Kaposi's sarcoma-associated herpesvirus and innate immunity
Kaposi's sarcoma-associated herpesvirus and innate immunity. John A West, et al. Future Virol. ;5(2):185-196. PMC2853973, F1

After entry via endocytosis, KSHV stimulates TLR3, which leads to upregulation of downstream cytokines such as CXCL-10 and IFN-β1 in monocytes, while KSHV can downregulate the expression of TLR4 after endothelial cell infection. KSHV vGPCR along with vIRF1 are responsible for this TLR4 inhibition. The KSHV ORF45 IE gene inhibits IRF-7, while KSHV RTA targets IRF for degradation via ubiquitination. vIRF-1 binds CBP/p300, inhibiting the transcription of cellular IRFs and the IFN response. vIRF-3 blocks the activation of the IFN response by blocking IRF-7 binding to IFN promoters. vIRF-2 also blocks the IFN response via inhibiting the transcription function of cellular IRFs. Finally, in the context of latency, TLR7/8 stimulation with poly-(U)ridine or vesicular stomatitis virus, leads to reactivation of latent KSHV and infectious virion production. IFN: Interferon; IRF: Interferon regulatory factor; KSHV: Kaposi's sarcoma-associated herpesvirus; TLR: Toll-like receptor; vGPCR: Viral G protein-coupled receptor; vIRF: Viral interferon regulatory factor; VSV: Vesicular stomatitis virus.

Automatic matches of the figure's words to Homo sapiens gene names (unchecked): TBK1, IRF3, CXCL10, TLR4
